Reaction: 7 PMF [side 1] + 2 ubiquinone-8 [side 2] + 4 H(+) [side 2] + 4 Cytochrome c2 [side 2] = 7 PMF [side 2] + 2 ubiquinol-8 [side 2] + 4 Cytochrome c3 [side 2]
Mass and charge balanced. Transport between compartments.

The same reaction in each source database:
- ModelSEED: 1.5 H+ [outside] + 2 Cytochrome c3+ [outside] + Ubiquinol-8 [outside] = 3.5 H+ [inside] + 2 Cytochrome c2+ [outside] + Ubiquinone-8 [outside]

Names: ubiquinol-cytochrome c oxidoreductase Complex III; R_CYOR(q8)m

Source identifiers: ModelSEED rxn34206
MetaNetX MNXR180600
